# Lysophosphatidic acid receptor 2 (LPAR2, UniProt Q9HBW0)

Organism: Homo sapiens

## Function
Receptor for lysophosphatidic acid (LPA), a mediator of diverse cellular activities. Seems to be coupled to the G(i)/G(o), G(12)/G(13), and G(q) families of heteromeric G proteins. Plays a key role in phospholipase C-beta (PLC-beta) signaling pathway. Stimulates phospholipase C (PLC) activity in a manner that is independent of RALA activation

## Reactions it takes part in
[Gα:Guanosine diphosphate:Gβγ:Lysophosphatidic acid receptor 2] => [Lysophosphatidic acid:Lysophosphatidic acid receptor 2] + Gβγ + [Guanosine triphosphate:Gα]

## Regulation
Lysophosphatidic acid activates (+) [Gα:Guanosine diphosphate:Gβγ:Lysophosphatidic acid receptor 2]